MNXR114289: L-serine:NADP+ 3-oxidoreductase

Reaction: CO2 + aminoacetaldehyde + NADPH = NADP(+) + L-serine
Mass and charge balanced.
EC numbers: 1.1.1.276 (serine 3-dehydrogenase (NADP(+)))

The same reaction in each source database:
- KEGG R10984 (L-serine:NADP+ 3-oxidoreductase): L-Serine + NADP+ <=> Aminoacetaldehyde + CO2 + NADPH + H+
- MetaCyc RXN-16003: L-serine + NADP+ => 2-aminoacetaldehyde + NADPH + CO2
- Rhea 43620: L-serine + NADP(+) = aminoacetaldehyde + CO2 + NADPH
- ModelSEED rxn47208: NADP + L-Serine = NADPH + CO2 + Aminoacetaldehyde
